CLOCK
Organism: Homo sapiens

Complexes listed under this subunit:
- BMAL1/NPAS2: CLOCK, NPAS2 [SIGNOR]
- CLOCK/BMAL2: CLOCK, BMAL2 [ComplexPortal, SIGNOR; PMID 23887727, 14755292]